Compound: Monalide
KEGG compound C19053

Properties
- Formula: C13H18ClNO
- Exact mass: 239.1077
- Mol weight: 239.7411

Classification
- Pesticides > Obsolete pesticides > Herbicides > Anilide herbicides

Cross-references
- CAS: 7287-36-7
- PubChem: 124489725
- ChEBI: 82180
